Left side:
- 1-(9Z,12Z-octadecadienoyl)-glycerol [1-monolinolein]: CHEBI:75568; formula C21H38O4, charge 0; SMILES CCCCC/C=C\C/C=C\CCCCCCCC(=O)OCC(O)CO
- (9Z)-octadecenoyl-CoA [oleoyl-CoA(4−)]: CHEBI:57387; formula C39H64N7O17P3S, charge -4; SMILES CCCCCCCC/C=C\CCCCCCCC(=O)SCCNC(=O)CCNC(=O)[C@H](O)C(C)(C)COP(=O)([O-])OP(=O)([O-])OC[C@H]1O[C@@H](n2cnc3c(N)ncnc32)[C@H](O)[C@@H]1OP(=O)([O-])[O-]
Right side:
- 1-(9Z-octadecenoyl)-3-(9Z,12Z-octadecadienoyl)-glycerol [1-oleoyl-3-linoleoylglycerol]: CHEBI:133484; formula C39H70O5, charge 0; SMILES CCCCC/C=C\C/C=C\CCCCCCCC(=O)OCC(O)COC(=O)CCCCCCC/C=C\CCCCCCCC
- CoA [coenzyme A(4−)]: CHEBI:57287; formula C21H32N7O16P3S, charge -4; SMILES CC(C)(COP(=O)([O-])OP(=O)([O-])OC[C@H]1O[C@@H](n2cnc3c(N)ncnc32)[C@H](O)[C@@H]1OP(=O)([O-])[O-])[C@@H](O)C(=O)NCCC(=O)NCCS
Reaction SMILES (left to right): CCCCC/C=C\C/C=C\CCCCCCCC(=O)OCC(O)CO.CCCCCCCC/C=C\CCCCCCCC(=O)SCCNC(=O)CCNC(=O)[C@H](O)C(C)(C)COP(=O)([O-])OP(=O)([O-])OC[C@H]1O[C@@H](N2C=NC3=C2N=CN=C3N)[C@H](O)[C@@H]1OP(=O)([O-])[O-]>>CCCCC/C=C\C/C=C\CCCCCCCC(=O)OCC(O)COC(=O)CCCCCCC/C=C\CCCCCCCC.CC(C)(COP(=O)([O-])OP(=O)([O-])OC[C@H]1O[C@@H](N2C=NC3=C2N=CN=C3N)[C@H](O)[C@@H]1OP(=O)([O-])[O-])[C@@H](O)C(=O)NCCC(=O)NCCS
Status: approved, chemically balanced.

Enzymes curated in Swiss-Prot (5 proteins, 3 organisms):
- Mus musculus (Mouse): Mogat2, 2-acylglycerol O-acyltransferase 2 (Q80W94; physiological direction left-to-right; experimental; PMID:12730219); Mogat1, 2-acylglycerol O-acyltransferase 1 (Q91ZV4; physiological direction left-to-right; curator inference; PMID:12621063)
- Bos taurus (Bovine): MOGAT1, 2-acylglycerol O-acyltransferase 1 (Q70VZ7; physiological direction left-to-right; by similarity)
- Homo sapiens (Human): MOGAT2, 2-acylglycerol O-acyltransferase 2 (Q3SYC2; physiological direction left-to-right; curator inference; PMID:12621063); MOGAT1, 2-acylglycerol O-acyltransferase 1 (Q96PD6; physiological direction left-to-right; by similarity)

Literature: PMID:12621063, PMID:12730219

These participants make up RHEA:77591: 1-(9Z,12Z-octadecadienoyl)-glycerol + (9Z)-octadecenoyl-CoA = 1-(9Z-octadecenoyl)-3-(9Z,12Z-octadecadienoyl)-glycerol + CoA
Specific form of: a 1-acylglycerol + an acyl-CoA = a 1,3-diacylglycerol + CoA (RHEA:77571)
